# Stenotrophomonas maltophilia infection
KEGG disease H01069
Category: Bacterial infectious disease

Stenotrophomonas maltophilia is a ubiquitous organism found in practically all natural environments with water content. In hospital environments, it is frequently found as a contaminant in many devices, infusion solutions, sterile water and is associated with hospital-acquired infections in patients with compromised immunity. S. maltophilia has been isolated from various clinical settings and the respiratory tract is the most common site of infection.

Pathogens:
  Stenotrophomonas maltophilia
  StmPr1 [sml:Smlt0861]

Classification:
  Genome-based classification of infectious diseases > Bacterial infections > Infections caused by other gamma proteobacteria

Comment:
  Stenotrophomonas maltophilia shows high levels of intrinsic or acquired resistance to different antimicrobial agents.

Cross-references:
  MeSH: C531821

References:
  Abbott IJ et al. Stenotrophomonas maltophilia: emerging disease patterns and challenges for treatment. Expert Rev Anti Infect Ther 9:471-88 (2011) doi:10.1586/eri.11.24
  Looney WJ. Role of Stenotrophomonas maltophilia in hospital-acquired infection. Br J Biomed Sci 62:145-54; quiz 1 p following 154 (2005) doi:10.1080/09674845.2005.11732702
  Nyc O and Matejkova J. Stenotrophomonas maltophilia: Significant contemporary hospital pathogen - review. Folia Microbiol (Praha) 55:286-94 (2010) doi:10.1007/s12223-010-0043-4
  Nicodemo AC and Paez JI. Antimicrobial therapy for Stenotrophomonas maltophilia infections. Eur J Clin Microbiol Infect Dis 26:229-37 (2007) doi:10.1007/s10096-007-0279-3
